Organism: Homo sapiens

Regulation collected from pathway and interaction resources:
1. UBE3A (Ubiquitin-protein ligase E3A) inhibits [this gene product] [SIGNOR, Wang; PMID 28559284]
2. Signalling regulators without a cited paper, each activates [this gene product]: RPS6KA2 [Wang]
3. Signalling regulators without a cited paper, each inhibits [this gene product]: SNCA [Wang]
4. Small molecules without a cited paper, each acts on [this gene product]: 11556711, 25183872, 387447 [CancerDrugsDB]
5. Binding partners, no direction known: GTF2F1 [HPRD, SPIKE; PMID 11118325, 16189514]; NDC80 [HPRD, Lit-BM-17; PMID 9295362]; NDRG1 [HPRD, SPIKE; PMID 17220478, 17145710]; PAAF1 [HINT, IntAct, SPIKE, Wang; PMID 17353931, 33961781, 35271311, 17145710]; POLR2M [HPRD, SPIKE; PMID 16169070]; POLR2M [HPRD, SPIKE; PMID 16169070]; PSMA1 [HINT, Macrophage, Wang; PMID 27342858, 27428775, 27791164, 28292943, 28541292, 29636472, 30479383, 32783951, 35271311, 35477760, 15653075, 9620878, 9741626]; PSMA2 [Macrophage, Wang; PMID 15653075, 9620878, 9741626]; PSMA3 [HINT, Macrophage, Wang; PMID 27342858, 27428775, 27791164, 28292943, 29636472, 30479383, 32783951, 35477760, 15653075, 9620878, 9741626]; PSMA4 [HINT, Macrophage, Wang; PMID 27342858, 27428775, 27791164, 28292943, 28541292, 29636472, 30479383, 32783951, 35271311, 35477760, 15653075, 9620878, 9741626]; PSMA5 [HINT, Macrophage, Wang; PMID 27342858, 27428775, 27791164, 28292943, 28541292, 29636472, 30479383, 32783951, 35271311, 35477760, 35858375, 15653075, 9620878, 9741626]; PSMA6 [HINT, Macrophage, Wang; PMID 35271311, 15653075, 9620878, 9741626]; PSMA7 [HINT, Macrophage, Wang; PMID 27342858, 27428775, 27791164, 28292943, 28541292, 29636472, 30479383, 32783951, 35271311, 35477760, 35858375, 15653075, 9620878, 9741626]; PSMB1 [Macrophage, Wang; PMID 9620878, 9741626]; PSMB10 [Macrophage, Wang; PMID 15653075]; PSMB2 [HINT, Macrophage, Wang; PMID 35271311, 35858375, 9620878, 9741626]; PSMB3 [HINT, Macrophage, Wang; PMID 33961781, 35271311, 15653075, 9620878, 9741626]; PSMB4 [Macrophage, Wang; PMID 15653075, 9620878, 9741626]; PSMB5 [Macrophage, Wang; PMID 9620878, 9741626]; PSMB6 [Macrophage, Wang; PMID 15653075, 9620878, 9741626]; PSMB7 [Macrophage, Wang; PMID 15653075, 9620878, 9741626]; PSMB8 [Macrophage, Wang; PMID 15653075, 9620878, 9741626]; PSMB9 [Macrophage, Wang; PMID 15653075]; PSMC1 [HINT, HPRD, IntAct, Macrophage, SPIKE, Wang; PMID 10625621, 11361004, 19490896, 22901813, 26496610, 27342858, 27428775, 27791164, 28292943, 28541292, 28689658, 29636472, 30217970, 30479383, 32783951, 33961781, 35271311, 35477760, 35858375, 9476896, 16189514]; PSMC3 [HINT, Macrophage, Wang; PMID 22901813, 27342858, 27428775, 27791164, 28292943, 28541292, 28689658, 29636472, 30479383, 32783951, 33961781, 35271311, 35477760, 35858375, 9476896]; PSMC4 [HINT, HPRD, IntAct, Macrophage, SPIKE, Wang; PMID 11361004, 17353931, 22901813, 27342858, 27428775, 27791164, 28292943, 28541292, 29636472, 30479383, 32783951, 33961781, 35271311, 35477760, 35858375, 9476896, 16189514]; PSMC5 [HINT, IntAct, Macrophage, SPIKE, Wang; PMID 16763564, 19490896, 22901813, 27342858, 28292943, 30479383, 32783951, 33961781, 35271311, 35477760, 9476896]; PSMC6 [HINT, Macrophage, Wang; PMID 19490896, 22901813, 27342858, 27428775, 27791164, 28292943, 28541292, 29636472, 30479383, 35271311, 35477760, 35858375, 9476896]; PSMD1 [HINT, Macrophage, Wang; PMID 28292943, 33961781, 35271311, 35477760, 9476896]; PSMD10 [HINT, IntAct, SPIKE, Wang; PMID 17353931, 19490896, 33961781, 35271311, 17145710]
6. Binding partners, no direction known: PSMD11 [Macrophage, Wang; PMID 9476896]; PSMD12 [HINT, Wang; PMID 33961781, 35271311]; PSMD13 [HINT, IntAct, Macrophage, SPIKE, Wang; PMID 17353931, 33961781, 35271311, 9476896]; PSMD14 [HINT, Wang; PMID 19615732, 26496610, 27791164, 29636472, 30479383, 35477760, 35858375]; PSMD2 [HINT, HPRD, HuRI, IntAct, Macrophage, SPIKE, Wang; PMID 10625621, 22901813, 27428775, 27791164, 28292943, 29636472, 30479383, 32783951, 33961781, 35271311, 35477760, 35858375, 32296183, 9476896, 16189514]; PSMD3 [Macrophage, Wang; PMID 9476896]; PSMD4 [HINT, IntAct, Macrophage, SPIKE, Wang; PMID 16990800, 24429290, 33961781, 35271311, 9476896]; PSMD5 [HINT, HPRD, HuRI, IntAct, Macrophage, SPIKE, Wang; PMID 10625621, 19490896, 30217970, 33961781, 16189514, 21516116, 25416956, 27107012, 31515488, 32296183, 9476896]; PSMD6 [HINT, Macrophage, SPIKE, Wang; PMID 17353931, 35271311, 9476896, 17145710]; PSMD7 [HINT, Macrophage, Wang; PMID 19615732, 33961781, 9476896]; PSMD8 [Macrophage, Wang; PMID 9476896]; RAD23A [DOMINO, SPIKE; PMID 16712842]; RAD23B [DOMINO, HINT, SPIKE, Wang; PMID 16712842, 28539385, 35271311, 9490418]; SEM1 [HINT, Wang; PMID 24811749, 35271311]; SEM1 [HINT, Wang; PMID 24811749, 35271311]; SKIL [HPRD, SPIKE; PMID 15231748]; TBP [HPRD, SPIKE; PMID 11118327, 16713569]; TRAF6 [CancerCellMap, HPRD, InnateDB, NetPath, SPIKE, Wang; PMID 14743216, 17145710]; UCHL5 [HINT, Wang; PMID 18922472, 19490896, 19615732, 33961781, 35271311]

Intercellular roles and location: ecm, intracellular
NetPath pathways: Tumor necrosis factor (TNF) alpha

Target: PSMC2
Identifier: P35998
Protein name: 26S proteasome regulatory subunit 7